Mechanism of neutrophilic inflammation amplification cycle initiated by NETs
Neutrophil extracellular traps amplify neutrophil recruitment and inflammation in neutrophilic asthma by stimulating the airway epithelial cells to activate the TLR4/ NF-κB pathway and secrete chemokines. Rongjun Wan, et al. Aging (Albany NY). 2020 Sep 15;12(17):16820-16836. PMC7521522, Figure 7

The mechanism of neutrophilic inflammation amplification cycle initiated by NETs. (A) Allergen or other stimuli cause the first wave of neutrophil recruitment. (B) NET formation are stimulated by inflammatory factors, bacterial components, or other stimulators. (C) NETs aggregate at the bronchiole and lung-bubble cavities and stimulation of the HBEs and HAEs expressing neutrophilic chemokines. (D) Neutrophils migrate from the peripheral blood to lung interstitial tissue and parenchyma generate more NETs when stimulated.

Automatic matches of the figure's words to Homo sapiens gene names (unchecked): CXCL1, CXCL2, CXCL10, CXCL9, CXCL6, CXCL11, CXCL5, CXCL14, CXCL3, CXCL8, PF4, PPBP, CXCL12, CXCL13, TLR4, WASF1
